Reaction: 4-amino-4-deoxy-alpha-L-arabinopyranosyl di-trans,octa-cis-undecaprenyl phosphate (MNXM1365325) + alpha-Kdo-(2->4)-alpha-Kdo-(2->6)-lipid A (E. coli) (MNXM730505) = di-trans,octa-cis-undecaprenyl phosphate (MNXM1372532)
Not balanced or not checked.
Compounds:
- 4-amino-4-deoxy-alpha-L-arabinopyranosyl di-trans,octa-cis-undecaprenyl phosphate (MNXM1365325; chebi:60463), C60H100NO7P, charge 0, SMILES CC(C)=CCC/C(C)=C/CC/C(C)=C/CC/C(C)=C\CC/C(C)=C\CC/C(C)=C\CC/C(C)=C\CC/C(C)=C\CC/C(C)=C\CC/C(C)=C\CC/C(C)=C\COP(=O)([O-])O[C@@H]1OC[C@H]([NH3+])[C@H](O)[C@H]1O
- alpha-Kdo-(2->4)-alpha-Kdo-(2->6)-lipid A (E. coli) (MNXM730505; chebi:58540), C110H196N2O39P2, charge -6, SMILES CCCCCCCCCCCCCC(=O)O[C@H](CCCCCCCCCCC)CC(=O)O[C@@H]1[C@@H](NC(=O)C[C@@H](CCCCCCCCCCC)OC(=O)CCCCCCCCCCC)[C@H](OC[C@H]2O[C@H](OP(=O)([O-])[O-])[C@H](NC(=O)C[C@H](O)CCCCCCCCCCC)[C@@H](OC(=O)C[C@H](O)CCCCCCCCCCC)[C@@H]2O)O[C@H](CO[C@]2(C(=O)[O-])C[C@@H](O[C@]3(C(=O)[O-])C[C@@H](O)[C@@H](O)[C@@H]([C@H](O)CO)O3)[C@@H](O)[C@@H]([C@H](O)CO)O2)[C@H]1OP(=O)([O-])[O-]
- di-trans,octa-cis-undecaprenyl phosphate (MNXM1372532; chebi:60392), C55H89O4P, charge -2, SMILES CC(C)=CCC/C(C)=C/CC/C(C)=C/CC/C(C)=C\CC/C(C)=C\CC/C(C)=C\CC/C(C)=C\CC/C(C)=C\CC/C(C)=C\CC/C(C)=C\CC/C(C)=C\COP(=O)([O-])[O-]

The same reaction in each source database:
- ModelSEED: kdo2-lipid a + Undecaprenyl phosphate alpha-L-Ara4N = di-trans,poly-cis-Undecaprenyl phosphate

Names: lipid IVA 4-amino-4-deoxy-L-arabinosyltransferase
EC numbers: 2.4.2.43 (lipid IVA 4-amino-4-deoxy-L-arabinosyltransferase)
Source identifiers: ModelSEED rxn40795
MetaNetX MNXR183672
